Text mining of the figure suggests these Homo sapiens genes: ACSS2, KAT2A, AARS1, AARS2, MT-TA

Caption: a, An overview of the two Lys l-lactylation (Kl-la) pathways mediated by GTP-specific succinyl-CoA synthetase (GTPSCS) and acetyl-CoA synthetase 2 (ACSS2). Both can translocate into the nucleus and catalyse the formation of l-lactyl-CoA from l-lactate, coenzyme A (CoA) and, respectively, GTP or ATP. In the nucleus, GTPSCS and ACSS2 form complexes with p300 and Lys acetyltransferase 2A (KAT2A), respectively, to mediate histone Kl-la through an l-lactyl-CoA-dependent mechanism. Histone Kl-la can be removed by eraser enzymes such as histone deacetylases (HDACs) and sirtuins (SIRTs). b, The compartmentalized activities of GTPSCS and alanyl-tRNA synthetase 1 (AARS1) and AARS2 (AARS1/2). In mitochondria, GTPSCS catalyses the reversible conversion of succinate (Succ) to succinyl-CoA. Following translocation to the nucleus, GTPSCS synthesizes l-lactyl-CoA from l-lactate (Lac) and coenzyme A for histone Kl-la. By contrast, the spatial regulation of AARS1 and AARS2, particularly in the nucleus, remains less defined. These enzymes mediate Kl-la through an alternative, l-lactyl-CoA-independent pathway that bypasses canonical lactyltransferases. Moreover, the canonical enzymatic activity of AARS1 drives alanyl-tRNA synthesis in the cytoplasm, whereas AARS2 fulfils this role in mitochondria. G1, G1 subunit in GTPSCS; Pi, phosphate; PPi, pyrophosphate
Paper: Biochemistry and regulation of histone lysine l-lactylation. Xinlei Sheng, et al. Nat Rev Mol Cell Biol. 2026 Feb;27(2). PMC12920031, F5
Pathway figure: Histone Kl-la pathways
